Caption: The chemotaxis system in E. coli. (a) E. coli chemotactic response. Cells in a liquid environment alternate between smooth swimming and tumbling, which are regulated by the rotational direction of flagellar motors. Cells swim smoothly when all the motors rotate counterclockwise (CCW) and flagellar filaments form a bundle. Cells tumble when the motors switch to clockwise (CW) rotation and the bundle is disrupted. E. coli cells swim against the gradient of the concentration of an attractant by regulating their smooth swimming and tumbling via the chemotaxis system. (b) The chemotaxis molecular pathway. Chemotactic signals, such as chemicals, pH, and temperature, are detected by chemoreceptors located primarily at one of the cellular poles. Thousands of receptor proteins cluster in patches with CheA and CheW. Receptors increase CheA autophosphorylation when they sense a repellent or a decrease in attractant. The phosphoryl group on CheA is transferred to a response regulator, CheY. Phosphorylated CheY (CheY-P) binds to the flagellar motor and increases the probability of its CW rotation. The binding of attractant chemicals to receptors inhibits CheA autophosphorylation. In addition to this inhibition, CheZ reduces the intracellular concentration of CheY-P. As a result, the motor continues to rotate CCW. CheR and CheB regulate chemotaxis via the methylation and demethylation of receptors, respectively. Decreased attractant levels (or a sensing of repellent) induce the phosphorylation of CheB to demethylate receptors, which decreases CheA autophosphorylation. The binding of attractants to receptors reduces the phosphorylation and activity of CheB, and the receptors are methylated by CheR; this methylation increases CheA autophosphorylation. This negative feedback is called adaptation. (c) E. coli flagellar motor structure and properties. The motor consists of a rotor and several stator units, which act as torque generators that convert H+ flux energy into motor rotation. Several kinds of proteins assemble to form ring structures within the rotor: approximately 26 copies of FliG, 34 copies of FliM, and over 100 copies of FliN assemble to form the C-ring. The motor rotates, repeating 26 angular steps per revolution. In the absence of CheY-P, the motor rotates CCW. The binding of CheY-P to FliM (and FliN) increases the probability of CW rotation.
Paper: Coordinated regulation of multiple flagellar motors by the Escherichia coli chemotaxis system. Hajime Fukuoka, et al. Biophysics (Nagoya-shi). 2012;8:59-66. PMC5070452, F1
Pathway figure: The chemotaxis system in E
